MNXR166266: purine nucleosidase

Reaction: D-ribose + a purine nucleobase = a purine D-ribonucleoside + H2O
Mass and charge balanced.
Compounds:
- D-ribose (MNXM1108051; chebi:47013), C5H10O5, charge 0, SMILES OC[C@H]1OC(O)[C@H](O)[C@@H]1O
- a purine nucleobase (MNXM79744; chebi:26386), C5H3N4*2, charge 0, SMILES [*]C1=NC2=C(N=CN2)C(=[*])N1
- a purine D-ribonucleoside (MNXM742919; chebi:142355), C10H11N4O4*2, charge 0, SMILES [*]C1=NC2=C(N=CN2[C@@H]2O[C@H](CO)[C@@H](O)[C@H]2O)C(=[*])N1
- H2O (WATER; mnx:WATER), H2O, charge 0, SMILES [H]O[H]
EC numbers: 3.2.2.1 (purine nucleosidase)

The same reaction in each source database:
- Rhea 23344: a purine D-ribonucleoside + H2O = a purine nucleobase + D-ribose
